Magnesium-dependent phosphatase 1 (gene MDP1, UniProt Q86V88, HMDBP07793, locus 14q12); also called MDP-1

Organism: Homo sapiens
EC: 3.1.3.-, 3.1.3.48
General function: Involved in metal ion binding
Specific function: Magnesium-dependent phosphatase which may act as a tyrosine phosphatase (By similarity).
Domains: NIF (PF03031), Acid_PPase (PF12689)

Reactions:
Protein tyrosine phosphate + Water = protein tyrosine + Phosphate (experimental data)

Associated metabolites:
Calcium; Magnesium; Phosphate; Water

Gene Ontology:
Biological process: peptidyl-tyrosine dephosphorylation
Molecular function: metal ion binding; protein tyrosine phosphatase activity

References:
PMID 14702039, PMID 15489334, PMID 19690332